Organism: Homo sapiens
Location: Cytoplasm; Early endosome; Recycling endosome
General function: Involved in GTPase activator activity
Specific function: Rab effector protein acting as linker between gamma- adaptin, RAB4A and RAB5A. Involved in endocytic membrane fusion and membrane trafficking of recycling endosomes. Stimulates RABGEF1 mediated nucleotide exchange on RAB5A
Domains: Rab5-bind (PF09311), Rabaptin (PF03528)

## Associated metabolites
Guanosine triphosphate

## Gene Ontology
Function: gtpase activator activity; growth factor activity; enzyme activator activity; enzyme regulator activity; receptor binding; protein binding; binding

## References
PMID 14702039, PMID 15489334, PMID 19608861, PMID 18669648, PMID 19690332, PMID 18088087, PMID 19413330, PMID 16964243, PMID 10508479, PMID 12505986, PMID 15378032, PMID 8521472, PMID 10698684, PMID 9323142, PMID 9321397, PMID 9045618, PMID 11452015, PMID 12773381

Protein: Rab GTPase-binding effector protein 1 (gene RABEP1, UniProt Q15276, HMDBP08512, locus 17p13.2); also called Rabaptin-4, Rabaptin-5, Rabaptin-5alpha, Renal carcinoma antigen NY-REN-17